An enzyme

## Reaction
* an L-threonyl-[L-threonyl-carrier protein] + 2-oxoglutarate + O2 + Cl- = a 4-chloro-L-threonyl-[L-threonyl-carrier protein] + succinate + CO2 + H2O

## Reactions in KEGG
* L-Threonyl-[L-threonyl-carrier protein] + 2-Oxoglutarate + Oxygen + Cl- <=> 4-Chloro-L-threonyl-[L-threonyl-carrier protein] + Succinate + CO2 + H2O (R12176)

## Substrates
* L-threonyl-[L-threonyl-carrier protein]; 2-oxoglutarate; O2; Cl-

## Products
* 4-chloro-L-threonyl-[L-threonyl-carrier protein]; succinate; CO2; H2O

This enzyme is L-threonyl-[L-threonyl-carrier protein] 4-chlorinase.
EC 1.14.20.15
Class: Oxidoreductases > Acting on paired donors, with incorporation or reduction of molecular oxygen > With 2-oxoglutarate as one donor, and the other dehydrogenated
Systematic name: L-threonyl-[L-threonyl-carrier protein],2-oxoglutarate:oxygen oxidoreductase (4-halogenating)
Also called: syrB2 (gene name)

## Comment
* The enzyme, characterized from the bacterium Pseudomonas syringae, participates in syringomycin E biosynthesis. The enzyme is a specialized iron(II)/2-oxoglutarate-dependent oxygenase that catalyses the chlorination of its substrate in a reaction that requires oxygen, chloride ions, ferrous iron and 2-oxoglutarate.

## Orthologs
* L-threonyl-[L-threonyl-carrier protein] 4-chlorinase (syrB2, K28679)

## History
* EC 1.14.20.15 created 2018

## References
* Vaillancourt FH et al. SyrB2 in syringomycin E biosynthesis is a nonheme FeII alpha-ketoglutarate- and O2-dependent halogenase. Proc Natl Acad Sci U S A 102:10111-6 (2005) PMID:16002467
